MetaCyc pathway: lupeol biosynthesis

1 reaction in ModelSEED biochemistry, ordered through shared intermediates.

1. rxn04327 | (3S)-2,3-epoxy-2,3-dihydrosqualene mutase (cyclizing, lupeol-forming) | Squalene 2,3-oxide => Lupeol | EC 5.4.99.41

Classes: Triterpenoid Biosynthesis; Metabolic Clusters; Terpenoid Biosynthesis; Secondary Metabolite Biosynthesis

Contained in: mangrove triterpenoid biosynthesis; pentacyclic triterpene biosynthesis